# nucleoprotein TPR
KEGG ortholog K09291
Symbol: TPR, MLP1, MLP2

Pathways:
  Nucleocytoplasmic transport (map03013)
  Amyotrophic lateral sclerosis (map05014)
  Pathways in cancer (map05200)
  Thyroid cancer (map05216)

Diseases:
  Thyroid cancer (H00032)
  Autosomal recessive intellectual developmental disorder (H00768)

Functional classification:
  KEGG Orthology (KO) > Brite Hierarchies > Protein families: genetic information processing > Messenger RNA biogenesis
  Messenger RNA biogenesis > Eukaryotic type > mRNA surveillance and transport factors > Transport factors > Nuclear pore complex

Genes in model organisms:
  Homo sapiens (human): TPR
  Mus musculus (house mouse): Tpr
  Drosophila melanogaster (fruit fly): Mgtor
  Caenorhabditis elegans (nematode): npp-21
  Saccharomyces cerevisiae (budding yeast): MLP2, MLP1
  Arabidopsis thaliana (thale cress): NUA
  Rattus norvegicus (rat): Tpr
  Danio rerio (zebrafish): 141378042, 141378043, tprb, tpra
  Schizosaccharomyces pombe (fission yeast): nup211, alm1
  Oryza sativa japonica (Japanese rice): 4330687

Cross-references:
  COG: COG1196
  GO: 0005487
  TC: 1.I.1.1

References:
  Lee SH et al. Tpr directly binds to Mad1 and Mad2 and is important for the Mad1-Mad2-mediated mitotic spindle checkpoint. Genes Dev 22:2926-31 (2008) doi:10.1101/gad.1677208
  Mitchell PJ and Cooper CS. Nucleotide sequence analysis of human tpr cDNA clones. Oncogene 7:383-8 (1992) PMID:1549355
